Compound: Lucidin
KEGG compound C10369

[Properties]
* Formula: C15H10O5
* Exact mass: 270.0528
* Mol weight: 270.24

[Classification]
* Lipids > PK  Polyketides > PK13 Aromatic polyketides > PK1304 Anthracenes and phenanthrenes
* Phytochemical compounds > Polyketides > Anthraquinones > Anthraquinone type

[Cross-references]
* CAS: 478-08-0
* PubChem: 12555
* ChEBI: 6554
* KNApSAcK: C00002838
* NIKKAJI: J12.586E
